Relations of Homo sapiens PTTG1 in Comparative Toxicogenomics Database, through Pathway Commons
This database curates links between chemicals and genes. Its gene-to-gene pairs are inferred by rule, often only because both genes are linked to the same chemical, so the cited papers may not show a direct effect.

PTTG1 has its expression controlled by CYP3A4 [PMID 33884520]; NOG [PMID 27188386]; TP53 [PMID 15016801].
PTTG1 has its state changed by AQP7 [PMID 11972053, 32406909]; AQP9 [PMID 11972053, 19341753, 32406909]; AS3MT [PMID 28537708, 32406909]; CTSL [PMID 23968587, 32406909]; GSTO1 [PMID 16930657, 32406909]; PNP [PMID 12928150, 19248796, 32406909]; SLCO1B1 [PMID 16479312, 32406909].
PTTG1 is affected by (S)-naringenin [PMID 36235125]; 17beta-estradiol [PMID 18984771, 19167446, 30077407]; 2,3-dimethoxynaphthalene-1,4-dione [PMID 17547211]; 2-methylcholine [PMID 21179406]; 4,4'-sulfonyldiphenol [PMID 27685785]; 4-hydroxyphenyl retinamide [PMID 16671099]; 5-aza-2'-deoxycytidine [PMID 23300844]; 5-fluorouracil [PMID 15016801, 15205334, 16557594, 17039268, 19272435]; Arsenic [PMID 36162444]; Arsenic Trioxide [PMID 17547211, 19371599]; CGP 52608 [PMID 28238834]; Copper [PMID 20971185, 30911355]; Dasatinib [PMID 20579391]; Enterolactone [PMID 19167446]; Mercury [PMID 17547211]; N-Nitrosopyrrolidine [PMID 32234424]; N-nitrosodimethylamine [PMID 15890375, 17547211, 19031421]; Resveratrol [PMID 19167446]; Zinc deficiency [PMID 36162444]; aflatoxin B1 [PMID 20106945, 27153756]; all-trans-retinoic acid [PMID 33167477, 34742744]; alvespimycin [PMID 19371599]; antimony(0) [PMID 17547211]; antimycin A [PMID 33512557]; arsenite(3-) [PMID 32406909].
PTTG1 is affected by atrazine [PMID 22378314]; benzo[a]pyrene diol epoxide I [PMID 20382639]; beta-naphthoflavone [PMID 32858204]; bisphenol A [PMID 25181051, 26088557, 26982218, 29275510, 30903817, 31601247 and 1 more]; butein [PMID 24931875]; cadmium atom [PMID 17547211, 19031421, 21120746]; cadmium dichloride [PMID 17547211]; calcitriol [PMID 21592394]; cannabidiol [PMID 36519830]; chelator [PMID 30911355]; chromium atom [PMID 17547211]; cisplatin [PMID 21151649, 23300844, 27392435, 27594783]; cobalt dichloride [PMID 19376846, 24386269]; copper(II) oxide [PMID 22077320]; copper(II) sulfate [PMID 19549813]; coumestrol [PMID 19167446]; cyclosporin A [PMID 20106945, 21632981, 25562108]; diallyl trisulfide [PMID 34995734]; dipotassium bis[mu-tartrato(4-)]diantimonate(2-) trihydrate [PMID 17547211]; dorsomorphin [PMID 27188386]; doxorubicin [PMID 15205334, 27181935, 29803840]; formaldehyde [PMID 23649840]; fulvestrant [PMID 18984771, 19016759]; gefitinib [PMID 23523951]; geraniol [PMID 27683099].
PTTG1 is affected by isobutanol [PMID 29432896]; leflunomide [PMID 24136188, 28988120]; leptomycin B [PMID 20803015]; methcathinone [PMID 22303338]; methyl methanesulfonate [PMID 23649840]; nickel atom [PMID 19031421, 25583101]; nickel dichloride [PMID 17547211]; okadaic acid [PMID 23561263]; paclitaxel [PMID 27769712]; palbociclib [PMID 22869556, 28620137]; paracetamol [PMID 21420995, 22230336]; perfluorooctanoic acid [PMID 36326898]; phenylmercury acetate [PMID 26272509, 27188386]; phorbol 13-acetate 12-myristate [PMID 19031421]; picoxystrobin [PMID 33512557]; potassium dichromate [PMID 17547211]; propanal [PMID 26079696]; pyrimidifen [PMID 33512557]; quercetin [PMID 21632981, 23727915]; rotenone [PMID 33512557]; silver(1+) nitrate [PMID 22831968]; sirolimus [PMID 19016759]; sodium arsenite [PMID 16014739, 16338954, 18501396, 29301061, 34032870]; sulforaphane [PMID 31838189]; sunitinib [PMID 31533062].
PTTG1 is affected by testosterone [PMID 21592394]; tetrachloroethene [PMID 19031421]; thapsigargin [PMID 22378314]; troglitazone [PMID 19140230]; tunicamycin [PMID 22378314]; urethane [PMID 28818685]; valproic acid [PMID 29154799, 37505509].
PTTG1 is in a complex with G3BP1; RORA.